Reaction: S-adenosyl-L-homocysteine (MNXM1102167) + H(+) (MNXM1) + 1-Methoxypyrene (MNXM9626) = S-adenosyl-L-methionine (MNXM1363767) + 1-Hydroxypyrene (MNXM738751)
Mass and charge balanced.
Compounds:
- S-adenosyl-L-homocysteine (MNXM1102167; chebi:57856), C14H20N6O5S, charge 0, SMILES NC1=NC=NC2=C1N=CN2[C@@H]1O[C@H](CSCC[C@H]([NH3+])C(=O)[O-])[C@@H](O)[C@H]1O
- H(+) (MNXM1; mnx:PROTON), H, charge 1, SMILES [H+]
- 1-Methoxypyrene (MNXM9626; chebi:81610), C17H12O, charge 0, SMILES COC1=CC=C2C=CC3=CC=CC4=C3C2=C1C=C4
- S-adenosyl-L-methionine (MNXM1363767; chebi:59789), C15H23N6O5S, charge 1, SMILES C[S+](CC[C@H]([NH3+])C(=O)[O-])C[C@H]1O[C@@H](N2C=NC3=C2N=CN=C3N)[C@H](O)[C@@H]1O
- 1-Hydroxypyrene (MNXM738751; chebi:34093), C16H10O, charge 0, SMILES OC1=CC=C2C=CC3=CC=CC4=C3C2=C1C=C4

The same reaction in each source database:
- KEGG: 1-Hydroxypyrene + S-Adenosyl-L-methionine <=> 1-Methoxypyrene + S-Adenosyl-L-homocysteine
- ModelSEED: S-Adenosyl-L-methionine + 1-Hydroxypyrene = S-Adenosyl-homocysteine + H+ + 1-Methoxypyrene

Names: R09177
EC numbers: 2.1.1.-
Source identifiers: KEGG R09177, ModelSEED rxn16039
MetaNetX MNXR112614
